Caspase3 activation signaling ( Fas signaling pathway )

Organism: Homo sapiens
Source: INOH (Pathway Commons 12) IEV_0003412

PMID: 16200196

Steps in order:

Step 1: Cleavage
Procaspase3 → caspase3 caspase domain + caspase3 prodomain
Location: cytosol
Catalysed by: Caspase8
Where:
  Procaspase3: any of CASP3
  caspase3 caspase domain = complex of p17, p12
  p17: any of CASP3
  p12: any of CASP3
  caspase3 prodomain: any of CASP3
  Caspase8 = complex of caspase8 caspase domain, caspase8 caspase domain
  caspase8 caspase domain = complex of p10, p18
  p10: any of CASP8
  p18: any of CASP8
PMID: 16200196
Follows, from another pathway: Caspase8 activation signaling ( Fas signaling pathway )
Next: step 2

Step 2: Binding
caspase3 caspase domain + caspase3 caspase domain → Caspase3
Location: cytosol
Where:
  Caspase3 = complex of caspase3 caspase domain, caspase3 caspase domain
PMID: 16200196

Genes (2): CASP3, CASP8